aerobactin synthase
Rhea reaction RHEA:32167

Enzyme classification: EC 6.3.2.39, aerobactin synthase
Equation: N(2)-citryl-N(6)-acetyl-N(6)-hydroxy-L-lysine + N(6)-acetyl-N(6)-hydroxy-L-lysine + ATP = aerobactin + AMP + diphosphate + H(+)
Left side:
- N(2)-citryl-N(6)-acetyl-N(6)-hydroxy-L-lysine [Nα-citryl-Nε-acetyl-Nε-hydroxylysine(3−)]: CHEBI:63796; formula C14H19N2O10, charge -3; SMILES CC(=O)N(O)CCCC[C@H](NC(=O)CC(O)(CC(=O)[O-])C(=O)[O-])C(=O)[O-]
- N(6)-acetyl-N(6)-hydroxy-L-lysine [N6-acetyl-N6-hydroxy-L-lysine zwitterion]: CHEBI:58122; formula C8H16N2O4, charge 0; SMILES CC(=O)N(O)CCCC[C@H]([NH3+])C(=O)[O-]
- ATP [ATP(4−)]: CHEBI:30616; formula C10H12N5O13P3, charge -4; SMILES Nc1ncnc2c1ncn2[C@@H]1O[C@H](COP(=O)([O-])OP(=O)([O-])OP(=O)([O-])[O-])[C@@H](O)[C@H]1O
Right side:
- aerobactin [aerobactinate(3−)]: CHEBI:58396; formula C22H33N4O13, charge -3; SMILES CC(=O)N(O)CCCC[C@H](NC(=O)CC(O)(CC(=O)N[C@@H](CCCCN(O)C(C)=O)C(=O)[O-])C(=O)[O-])C(=O)[O-]
- AMP [adenosine 5'-monophosphate(2−)]: CHEBI:456215; formula C10H12N5O7P, charge -2; SMILES Nc1ncnc2c1ncn2[C@@H]1O[C@H](COP(=O)([O-])[O-])[C@@H](O)[C@H]1O
- diphosphate [diphosphate(3−)]: CHEBI:33019; formula HO7P2, charge -3; SMILES O=P([O-])([O-])OP(=O)([O-])O
- H(+) [hydron]: CHEBI:15378; formula H, charge 1; SMILES [H+]
Reaction SMILES (left to right): CC(=O)N(O)CCCC[C@H](NC(=O)CC(O)(CC(=O)[O-])C(=O)[O-])C(=O)[O-].CC(=O)N(O)CCCC[C@H]([NH3+])C(=O)[O-].NC1=NC=NC2=C1N=CN2[C@@H]1O[C@H](COP(=O)([O-])OP(=O)([O-])OP(=O)([O-])[O-])[C@@H](O)[C@H]1O>>CC(=O)N(O)CCCC[C@H](NC(=O)CC(O)(CC(=O)N[C@@H](CCCCN(O)C(C)=O)C(=O)[O-])C(=O)[O-])C(=O)[O-].NC1=NC=NC2=C1N=CN2[C@@H]1O[C@H](COP(=O)([O-])[O-])[C@@H](O)[C@H]1O.O=P([O-])([O-])OP(=O)([O-])O.[H+]
Status: approved, chemically balanced.
Gene Ontology function: GO:0050565 aerobactin synthase activity
Cross-references: MetaCyc RXN-13056; KEGG R10091

Enzymes curated in Swiss-Prot (2 proteins, 2 organisms):
- Vibrio mimicus: iucC, Aerobactin synthase (Q76BS5; experimental; PMID:15215626)
- Escherichia coli: iucC, Aerobactin synthase (Q47318)

Literature: PMID:15719346, PMID:3087960, PMID:15215626, PMID:19865642, PMID:4313071, PMID:2935523
